MNXR169226: reaction in the MetaNetX namespace

Reaction: propanoate + an aliphatic alcohol = a propanoate ester + H2O
Not balanced or not checked.
Compounds:
- propanoate (MNXM1094052; chebi:17272), C3H5O2, charge -1, SMILES CCC(=O)[O-]
- an aliphatic alcohol (MNXM94387; chebi:2571), H4O*, charge 0, SMILES [H]O[*]([H])([H])[H]
- a propanoate ester (MNXM78193; chebi:36243), C3H5O2*, charge 0, SMILES [*]OC(=O)CC
- H2O (WATER; mnx:WATER), H2O, charge 0, SMILES [H]O[H]

The same reaction in each source database:
- Rhea 48484: a propanoate ester + H2O = an aliphatic alcohol + propanoate + H(+)
